MNXR172799: soluble epoxide hydrolase

Reaction: cis-2-Methylstyrene 7,8-oxide (MNXM1100162) + H2O (WATER) = (1,2-Dihydroxypropyl) benzene (MNXM819759)
Not balanced or not checked.
Compounds:
- cis-2-Methylstyrene 7,8-oxide (MNXM1100162; sabiorkM:31022)
- H2O (WATER; mnx:WATER), H2O, charge 0, SMILES [H]O[H]
- (1,2-Dihydroxypropyl) benzene (MNXM819759; sabiorkM:31020), C9H12O2, charge 0, SMILES C[C@@H](O)[C@H](O)C1=CC=CC=C1
EC numbers: 3.3.2.10 (soluble epoxide hydrolase)

The same reaction in each source database:
- SABIO-RK 15010: H2O + cis-2-Methylstyrene 7,8-oxide = (1,2-Dihydroxypropyl) benzene
